(Glc)3(GlcNAc)2(Man)9(Asn)1 (cpd21506) in ModelSEED biochemistry

KEGG G00009

Formed in:
- Protein asparagine + (Glc)3(GlcNAc)2(Man)9(PP-Dol)1 <=> Dolichyl diphosphate + (Glc)3(GlcNAc)2(Man)9(Asn)1 (rxn31489)
Consumed in:
- H2O + (Glc)3(GlcNAc)2(Man)9(Asn)1 <=> alpha-D-Glucose + (Glc)2(GlcNAc)2(Man)9(Asn)1 (rxn31490)
- H2O + (Glc)3(GlcNAc)2(Man)9(Asn)1 <=> D-Glucose + (Glc)2(GlcNAc)2(Man)9(Asn)1 (rxn39572)